A human gene variant entry

Variations
- mutations; OmimVar: 613326

The variant described above: DPYS deficiency
KEGG variant 1807v1, Homo sapiens
Type: 
Gene: DPYS  dihydropyrimidinase
